Polr3a (MGI:MGI:2681836)
Organism: Mus musculus
Type: Gene Ontology causal activity model

Annotated activities:
- Polr3a has chromatin binding; occurs in liver [PMID 22287103]
Other statements:
- Polr3a (part of RNA polymerase III complex) [GO_REF:0000008]